LytT regulon
Bacillus subtilis subsp. subtilis str. 168, RegPrecise 3

Biological process: Penicillin resistance
Regulator family: LytTR
Regulator locus tag: BSU28920
Regulog: LytT - Bacillales
Regulator type: Transcription factor
Size: 2 genes in 1 operons
Method: comparative genomics reconstruction; positions are relative to the first gene's start codon

Regulated operons:
- lrgA-lrgB. Sites: TTTTTGCATTTC-(9)-ATTCTGCAACTC at -125 (score 9.2); ATTCTGCAACTC-(9)-ATACGGCATGTT at -104 (score 7.9). Genes: lrgA (BSU28910): Antiholin-like protein LrgA; lrgB (BSU28900): LrgA-associated membrane protein LrgB.
